Slc25a54 (MGI:MGI:1921936)
GO-CAM causal activity model. Organism: Mus musculus.

Other statements:
- Slc25a54 (located in chromatoid body (part of spermatid)) [direct assay: PMID 22792342]
- Slc25a54 (located in cytosol (part of spermatid)) [direct assay: PMID 22792342]
- Slc25a54 (located in microtubule organizing center) [direct assay: PMID 22792342]
- Slc25a54 (located in mitochondrion (part of spermatid)) [direct assay: PMID 22792342]
- Slc25a54 (located in mitochondrion) [high throughput direct assay: PMID 18614015]